Reaction: NADH (MNXM10) + CO2 (MNXM13) + H(+) (MNXM1) + 2-Oxo-7-methylthioheptanoic acid (MNXM3820) = 3-(4'-Methylthio)butylmalic acid (MNXM5505) + NAD(+) (MNXM8)
Mass and charge balanced.
Compounds:
- NADH (MNXM10; chebi:57945), C21H27N7O14P2, charge -2, SMILES NC(=O)C1=CN([C@@H]2O[C@H](COP(=O)([O-])OP(=O)([O-])OC[C@H]3O[C@@H](N4C=NC5=C4N=CN=C5N)[C@H](O)[C@@H]3O)[C@@H](O)[C@H]2O)C=CC1
- CO2 (MNXM13; chebi:16526), CO2, charge 0, SMILES O=C=O
- H(+) (MNXM1; mnx:PROTON), H, charge 1, SMILES [H+]
- 2-Oxo-7-methylthioheptanoic acid (MNXM3820; chebi:80968), C8H14O3S, charge 0, SMILES CSCCCCCC(=O)C(=O)O
- 3-(4'-Methylthio)butylmalic acid (MNXM5505; chebi:80967), C9H16O5S, charge 0, SMILES CSCCCCC(C(=O)O)C(O)C(=O)O
- NAD(+) (MNXM8; chebi:57540), C21H26N7O14P2, charge -1, SMILES NC(=O)C1=CC=C[N+]([C@@H]2O[C@H](COP(=O)([O-])OP(=O)([O-])OC[C@H]3O[C@@H](N4C=NC5=C4N=CN=C5N)[C@H](O)[C@@H]3O)[C@@H](O)[C@H]2O)=C1

The same reaction in each source database:
- KEGG: 3-(4'-Methylthio)butylmalic acid + NAD+ <=> 2-Oxo-7-methylthioheptanoic acid + CO2 + NADH + H+
- MetaCyc: 3-[(4'-methylsulfanyl)butyl]malate + NAD+ => 7-(methylsulfanyl)-2-oxoheptanoate + CO2 + NADH
- ModelSEED: NAD + 3-(4'-Methylthio)butylmalate = NADH + CO2 + 2-Oxo-7-methylthioheptanoic acid

Names: 3-(4'-methylthio)butylmalate:NAD+ oxidoreductase (decarboxylating); 3-isopropylmalate dehydrogenase
EC numbers: 1.1.1.-; 1.1.1.85 (3-isopropylmalate dehydrogenase)
Source identifiers: KEGG R08629, MetaCyc RXNQT-4168, ModelSEED rxn45298
MetaNetX MNXR112149
